MNXR99384: Fatty acyl ACP synthase n C100ACP mitochondrial

Reaction: CO2 (MNXM13) + 2 NADP(+) (MNXM5) + acyl carrier protein + Decanoyl-ACP (n-C10:0ACP) (MNXM90236) + H2O (WATER) = carboxyacetyl-[acyl-carrier protein] (MNXM731937) + 2 NADPH (MNXM738702) + Octanoyl-ACP (n-C8:0ACP) (MNXM90185)
Not balanced or not checked.
Compounds:
- CO2 (MNXM13; chebi:16526), CO2, charge 0, SMILES O=C=O
- NADP(+) (MNXM5; chebi:58349), C21H25N7O17P3, charge -3, SMILES NC(=O)C1=CC=C[N+]([C@@H]2O[C@H](COP(=O)([O-])OP(=O)([O-])OC[C@H]3O[C@@H](N4C=NC5=C4N=CN=C5N)[C@H](OP(=O)([O-])[O-])[C@@H]3O)[C@@H](O)[C@H]2O)=C1
- acyl carrier protein (named as in the source reaction)
- Decanoyl-ACP (n-C10:0ACP) (MNXM90236; biggM:dcaACP)
- H2O (WATER; mnx:WATER), H2O, charge 0, SMILES [H]O[H]
- carboxyacetyl-[acyl-carrier protein] (MNXM731937; chebi:17330), C3H3O3S*, charge 0, SMILES [*]SC(=O)CC(=O)O
- NADPH (MNXM738702; chebi:57783), C21H26N7O17P3, charge -4, SMILES NC(=O)C1=CN([C@@H]2O[C@H](COP(=O)([O-])OP(=O)([O-])OC[C@H]3O[C@@H](N4C=NC5=C4N=CN=C5N)[C@H](OP(=O)([O-])[O-])[C@@H]3O)[C@@H](O)[C@H]2O)C=CC1
- Octanoyl-ACP (n-C8:0ACP) (MNXM90185; biggM:ocACP), C19H35N2O8PS*, charge -1, SMILES [*]OP(=O)([O-])OCC(C)(C)C(O)C(=O)NCCC(=O)NCCSC(=O)CCCCCCC

The same reaction in each source database:
- BiGG FAS100ACPm (Fatty acyl ACP synthase n C100ACP mitochondrial): Acyl carrier protein + CO2 CO2 + Decanoyl-ACP (n-C10:0ACP) + H2O H2O + 2 Nicotinamide adenine dinucleotide phosphate = 3 H+ + Malonyl-[acyl-carrier protein] + 2 Nicotinamide adenine dinucleotide phosphate - reduced + Octanoyl-ACP (n-C8:0ACP)
